Reaction: N-(omega)-hydroxyarginine,NADPH:oxygen oxidoreductase (nitric-oxide-forming)
KEGG reaction R00111

Equation:
NADPH + 2 N(omega)-Hydroxyarginine + 2 Oxygen + H+ <=> NADP+ + 2 Nitric oxide + 2 L-Citrulline + 2 H2O

Compounds:
- H2O (C00001, H2O)
- NADPH (C00005, C21H30N7O17P3)
- NADP+ (C00006, C21H29N7O17P3)
- Oxygen (C00007, O2)
- H+ (C00080, H)
- L-Citrulline (C00327, C6H13N3O3)
- Nitric oxide (C00533, NO)
- N(omega)-Hydroxyarginine (C05933, C6H14N4O3)

Substrate-product pairs:
- NADPH / NADP+ (RC00001)
- L-Citrulline / N(omega)-Hydroxyarginine (RC01044)
- Nitric oxide / N(omega)-Hydroxyarginine (RC02757)

Pathways:
- Arginine and proline metabolism (map00330)
- Metabolic pathways (map01100)

Enzymes:
- nitric-oxide synthase (NADPH) (EC 1.14.13.39)

Orthologs:
- nitric-oxide synthase, brain (NOS1, K13240): human NOS1
- nitric-oxide synthase, inducible (NOS2, K13241): human NOS2
- nitric-oxide synthase, endothelial (NOS3, K13242): human NOS3
- nitric oxide-associated protein 1, plant (NOA1, K13427): Arabidopsis NOA1

Comment:
- the latter part of multi-step reaction (see R00557, R00558+R00111)
- following after R00558
- NADH (see R10108)

Cross-references:
- RHEA: 24667
